nucleoside diphosphate phosphatase
EC 3.6.1.6
Class: Hydrolases > Acting on acid anhydrides > In phosphorus-containing anhydrides
Systematic name: nucleoside-diphosphate phosphohydrolase
Also called: nucleoside-diphosphatase; thiaminpyrophosphatase; UDPase; inosine diphosphatase; adenosine diphosphatase; IDPase; ADPase; adenosinepyrophosphatase; guanosine diphosphatase; guanosine 5'-diphosphatase; inosine 5'-diphosphatase; uridine diphosphatase; uridine 5'-diphosphatase; type B nucleoside diphosphatase; GDPase; CDPase; nucleoside 5'-diphosphatase; type L nucleoside diphosphatase; NDPase; nucleoside diphosphate phosphohydrolase

Reaction
  a nucleoside diphosphate + H2O = a nucleoside phosphate + phosphate

Reactions in KEGG
  GDP + H2O <=> GMP + Orthophosphate (R00328)
  UDP + H2O <=> UMP + Orthophosphate (R00155)
  IDP + H2O <=> IMP + Orthophosphate (R00961)
  NDP + H2O <=> Nucleotide + Orthophosphate (R00329)

Substrates
  nucleoside diphosphate; H2O

Products
  nucleoside phosphate; phosphate

Pathways
  Purine metabolism (map00230)
  Pyrimidine metabolism (map00240)
  Metabolic pathways (map01100)

Comment
  The enzyme, which appears to be limited to metazoa, acts on multiple nucleoside diphosphates as well as on D-ribose 5-diphosphate. Specificity depends on species and isoform.

Orthologs
  ectonucleoside triphosphate diphosphohydrolase 5/6 (ENTPD5_6, K01511): human ENTPD6, ENTPD5
  ectonucleoside triphosphate diphosphohydrolase 4 (ENTPD4, LALP70, K12305): human ENTPD4
  soluble calcium-activated nucleotidase 1 (CANT1, K12304): human CANT1

History
  EC 3.6.1.6 created 1961

References
  GIBSON DM et al. A phosphatase specific for nucleoside diphosphates. Biochim Biophys Acta 16:536-8 (1955) PMID:14389272
  Horecker BL et al. The synthesis of ribose 5-pyrophosphate and ribose 5-triphosphate. J Am Chem Soc 79:701-702 (1957)
  Yeung G et al. CD39L2, a gene encoding a human nucleoside diphosphatase, predominantly expressed in the heart. Biochemistry 39:12916-23 (2000) PMID:11041856
  Failer BU et al. Cloning, expression, and functional characterization of a Ca(2+)-dependent endoplasmic reticulum nucleoside diphosphatase. J Biol Chem 277:36978-86 (2002) PMID:12167635
  Uccelletti D et al. ire-1-dependent transcriptional up-regulation of a lumenal uridine diphosphatase  from Caenorhabditis elegans. J Biol Chem 279:27390-8 (2004) PMID:15102851
